trans-3-hydroxy-L-proline = cis-3-hydroxy-D-proline
Rhea reaction RHEA:47712

Participants:
- trans-3-hydroxy-L-proline [trans-3-hydroxy-L-proline zwitterion]: CHEBI:57938; formula C5H9NO3, charge 0; SMILES O=C([O-])[C@H]1[NH2+]CC[C@@H]1O
- cis-3-hydroxy-D-proline [cis-3-hydroxy-D-proline zwitterion]: CHEBI:87840; formula C5H9NO3, charge 0; SMILES O=C([O-])[C@@H]1[NH2+]CC[C@@H]1O
Reaction SMILES (left to right): O=C([O-])[C@H]1[NH2+]CC[C@@H]1O>>O=C([O-])[C@@H]1[NH2+]CC[C@@H]1O
Status: approved, chemically balanced.

Enzymes curated in Swiss-Prot (2 proteins, 2 organisms):
- Burkholderia multivorans (strain ATCC 17616 / 249): prdF, 3-hydroxyproline 2-epimerase (A9AKG8; experimental; PMID:24980702)
- Pseudomonas aeruginosa (strain ATCC 15692 / DSM 22644 / CIP 104116 / JCM 14847 / LMG 12228 / 1C / PRS 101 / PAO1): lhpL, Bifunctional trans-3-hydroxy-L-proline dehydratase/2-epimerase (Q9I489; experimental; PMID:27929065)

Literature: PMID:24980702
